7-aminomethyl-7-carbaguanosine(34) in tRNA (cpd41930) in ModelSEED biochemistry

Formed in:
- 7-Aminomethyl-7-carbaguanine + guanosine(34) in tRNA <=> Guanine + 7-aminomethyl-7-carbaguanosine(34) in tRNA (rxn49596)
Consumed in:
- S-Adenosyl-L-methionine + 7-aminomethyl-7-carbaguanosine(34) in tRNA <=> L-Methionine + H+ + Adenine + epoxyqueuosine(34) in tRNA (rxn50055)